TRAPPC11
Type: protein
Organism: Homo sapiens
Identifier: Q7Z392
Protein name: Trafficking protein particle complex subunit 11

Targets:
- TRAPPC11 is a component of TRAPP III complex, TRAPPC2 variant (complex). PMID 27066478
- TRAPPC11 is a component of TRAPP III complex, TRAPPC2B variant (complex). PMID 27066478